5-Nitrosalicylate (cpd21034) in ModelSEED biochemistry

formula C7H4NO5, charge -1, mass 183.0; SMILES O=C([O-])c1cc([N+](=O)[O-])ccc1O; InChIKey PPDRLQLKHRZIJC-UHFFFAOYSA-M

Synonyms: 2-Hydroxy-5-nitrobenzoate; 2-hydroxy-5-nitrobenzoate; 5-nitrosalicylic acid

KEGG C19789; MetaCyc CPD-12696; ChEBI 61268

Consumed in:
- NH3 + 5-Nitrosalicylate => H2O + H+ + 5-Nitroanthranilate (rxn16504, EC 3.5.99.8)
- O2 + 5-Nitrosalicylate => Nitrite + 2-oxo-3-(5-oxofuran-2-ylidene)propanoate (rxn23627, EC 1.13.11.-, 1.13.11.64)
- O2 + 5-Nitrosalicylate => H+ + 4-Nitro-6-oxohepta-2,4-dienedioate (rxn40010)
- O2 + 5-Nitrosalicylate => H+ + 4-nitro-6-oxohepta-2,4-dienedioate (rxn44562)